CAMK2B (calcium/calmodulin-dependent protein kinase II beta)
Signalling relations curated in SPIKE. Organism: Homo sapiens.

Member of: CAMK2 (complex); CAMK2s (family)
Upstream: GNRH1 activates (+) CAMK2B [Haisenleder 2003, PMID 12810529]
Interacts with: CAMK2A (Y2H) [PMID 17145710, 17353931]